MNXR179818: R_R05494_c

Reaction: 9H-fluoren-9-ol + H2O = fluorene + O2
Not balanced or not checked.
Compounds:
- 9H-fluoren-9-ol (MNXM1904; chebi:16904), C13H10O, charge 0, SMILES OC1C2=CC=CC=C2C2=C1C=CC=C2
- H2O (WATER; mnx:WATER), H2O, charge 0, SMILES [H]O[H]
- fluorene (MNXM2827; chebi:28266), C13H10, charge 0, SMILES C1=CC=C2C(=C1)CC1=CC=CC=C12
- O2 (MNXM735438; chebi:15379), O2, charge 0, SMILES O=O

The same reaction in each source database:
- ModelSEED rxn31474 (R_R05494_c): O2 + 2 H+ + Fluorene = H2O + 9-Fluorenol
